Organism: Homo sapiens
Source: CellTypist, cell type

Members (14):
- CADPS2, CCND2, CD207, DUSP26, FOXH1, H3C11, IGKC, JCHAIN, MAG, MKI67, MZB1, OR2A25, SDC1, XBP1

Category: Plasma cells